A drug

[Properties]
Formula: C14H18FNO2. HCl
Exact mass: 287.1088
Mol weight: 287.76

[Efficacy]
Antidepressant

[Targets]
HTR2A
SLC6A4 (HTT)

[Pathways of the targets]
Neuroactive ligand-receptor interaction (hsa04080)
Serotonergic synapse (hsa04726)

The drug described above: Lubazodone hydrochloride (USAN)
KEGG drug D04788

[Classification]
Target-based classification of drugs > G Protein-coupled receptors > Rhodopsin family > Serotonin > HTR2A
Target-based classification of drugs > Transporters > Solute carrier family > SLC6 > SLC6A4 (HTT)

[Comment]
selective serotonine (5-HT) reuptake inhibitor and 5-HT2A antagonist

[Cross-references]
CAS: 161178-10-5
PubChem: 47206598
LigandBox: D04788
